References for The A15.5L Viroporin (A15.5L-VP) Family (TC 1.A.144)
============================================================

Basu, K., M. Krugliak, and I.T. Arkin. (2023). Viroporins of Mpox Virus. Int J Mol Sci 24:.
McGilvray, P.T., S.A. Anghel, A. Sundaram, F. Zhong, M.J. Trnka, J.R. Fuller, H. Hu, A.L. Burlingame, and R.J. Keenan. (2020). An ER translocon for multi-pass membrane protein biogenesis. Elife 9:.